NTRK1
Organism: Homo sapiens
Protein name: High affinity nerve growth factor receptor

Ligands in cell-cell communication lists:
- NGF (Beta-nerve growth factor): listed by Baccin 2019 (via LIANA), CellCall (via LIANA), CellChatDB (via LIANA), CellChatDB v2, CellPhoneDB (via LIANA), CellPhoneDB v5, CellTalkDB, Cellinker (via LIANA), ConnectomeDB2025, EMBRACE (via LIANA), HPMR (via LIANA), Kirouac 2010 (via LIANA), LIANA consensus, LRdb, NicheNet v1, NicheNet v2, OmniPath ligrecextra, Pavlicev 2017, Qiao 2014, Ramilowski 2015, connectomeDB2020, iTALK; NT signalling; secreted signaling; Signaling by Beta-nerve growth factor; ligand-receptor; secreted ligand; literature supported; stimulation; growth factor; PMID 27908981, 10490030, 14985763, 2157470, 7679912, 9857023, 27229480, 8155326, 9547236, 22666365, 9290260, 19126759, 11729324, 10713102, 12067229, 9083066, 23772401, 11114882, 29325876, 17409494, 1706478, 17404842, 1849459, 24224055, 17196528, 28090201, 30808933, 31871542, 11738045, 17145710, 25611061, 9775403
- NTF3 (Neurotrophin-3): listed by Baccin 2019 (via LIANA), CellCall (via LIANA), CellChatDB (via LIANA), CellChatDB v2, CellPhoneDB (via LIANA), CellPhoneDB v5, CellTalkDB, Cellinker (via LIANA), ConnectomeDB2025, EMBRACE (via LIANA), Kirouac 2010 (via LIANA), LIANA consensus, LRdb, NicheNet v1, NicheNet v2, OmniPath ligrecextra, Pavlicev 2017, Qiao 2014, Ramilowski 2015, connectomeDB2020, iTALK; NT signalling; secreted signaling; Signaling by Neurotrophin; ligand-receptor; secreted ligand; literature supported; stimulation; PMID 27908981, 17439940
- NTF4 (Neurotrophin-4): listed by Baccin 2019 (via LIANA), CellCall (via LIANA), CellTalkDB, Cellinker (via LIANA), EMBRACE (via LIANA), Kirouac 2010 (via LIANA), LIANA consensus, LRdb, NicheNet v1, NicheNet v2, OmniPath ligrecextra, Pavlicev 2017, Ramilowski 2015, connectomeDB2020, iTALK; secreted ligand; literature supported; stimulation; PMID 11114882
- CCN2 (CCN family member 2): listed by Baccin 2019 (via LIANA), CellTalkDB, Cellinker (via LIANA), ConnectomeDB2025, EMBRACE (via LIANA), LIANA consensus, NicheNet v2, OmniPath ligrecextra, connectomeDB2020; secreted ligand; PMID 15601748
- KLK3 (Prostate-specific antigen): listed by CellChatDB (via LIANA), CellChatDB v2, Cellinker (via LIANA), LIANA consensus, NicheNet v2; NT signalling; secreted signaling; PMID 27908981
- AIMP1 (Aminoacyl tRNA synthase complex-interacting multifunctional protein 1): listed by CellPhoneDB (via LIANA), LIANA consensus, NicheNet v1, NicheNet v2; predicted
- COPA (Coatomer subunit alpha): listed by CellPhoneDB (via LIANA), LIANA consensus, NicheNet v1, NicheNet v2; predicted
- VGF (Neurosecretory protein VGF): listed by CellPhoneDB (via LIANA), LIANA consensus, NicheNet v1, NicheNet v2; predicted
- CTGF: listed by LRdb, Ramilowski 2015, iTALK; literature supported; growth factor; PMID 15601748
- GPI (Glucose-6-phosphate isomerase): listed by CellPhoneDB (via LIANA), LIANA consensus, NicheNet v1; predicted
- GRN (Progranulin): listed by CellPhoneDB (via LIANA), LIANA consensus, NicheNet v1; predicted
- NAMPT (Nicotinamide phosphoribosyltransferase): listed by CellPhoneDB (via LIANA), NicheNet v1; predicted
- ADCYAP1 (Pituitary adenylate cyclase-activating polypeptide): listed by NicheNet v1; predicted
- ALCAM (CD166 antigen): listed by NicheNet v1; predicted
- APP (Amyloid-beta precursor protein): listed by Cellinker (via LIANA)
- Amitriptyline: listed by MetaLinksDB; metabolite binding; score 800; metabolite activation
- CALR (Calreticulin): listed by NicheNet v1; predicted
- CDH2 (Cadherin-2): listed by NicheNet v1; predicted
- Chloride ion: listed by MetaLinksDB; metabolite binding; score 816
- D-Mannose: listed by MetaLinksDB; metabolite binding; score 800
- DSC1 (Desmocollin-1): listed by NicheNet v1; predicted
- DSG1 (Desmoglein-1): listed by NicheNet v1; predicted
- GLG1 (Golgi apparatus protein 1): listed by NicheNet v1; predicted
- GSTP1 (Glutathione S-transferase P): listed by NicheNet v1; predicted
- Glycerol: listed by MetaLinksDB; metabolite binding; score 829
- Guanosine diphosphate: listed by MetaLinksDB; metabolite binding; score 900
- Guanosine triphosphate: listed by MetaLinksDB; metabolite binding; score 911
- HDGF (Hepatoma-derived growth factor): listed by NicheNet v1; predicted
- HLA-A (HLA class I histocompatibility antigen, A alpha chain): listed by NicheNet v1; predicted
- HMGB1 (High mobility group protein B1): listed by NicheNet v1; predicted
- HMGB2 (High mobility group protein B2): listed by NicheNet v1; predicted
- HSP90B1 (Endoplasmin): listed by NicheNet v1; predicted
- ITGB1 (Integrin beta-1): listed by NicheNet v1; predicted
- L1CAM (Neural cell adhesion molecule L1): listed by NicheNet v1; predicted
- LAMB1 (Laminin subunit beta-1): listed by NicheNet v1; predicted
- LTF (Lactotransferrin): listed by NicheNet v1; predicted
- NCAM1 (Neural cell adhesion molecule 1): listed by NicheNet v1; predicted
- NGFR (Tumor necrosis factor receptor superfamily member 16): listed by OmniPath ligrecextra; stimulation; PMID 25708205, 7510697, 11150291, 1280261, 8356095, 10985348, 1850549, 8155326, 10207144, 7616616, 1850821, 7972023, 7836442, 11425862, 10235685, 11238898, 8382740, 9099755, 1849459, 9927421, 10490030
- PCDHB3 (Protocadherin beta-3): listed by NicheNet v1; predicted
- PCDHGC3 (Protocadherin gamma-C3): listed by NicheNet v1; predicted
- PIK3CB (Phosphatidylinositol 4,5-bisphosphate 3-kinase catalytic subunit beta isoform): listed by NicheNet v1; predicted
- PLXNB2 (Plexin-B2): listed by NicheNet v1; predicted
- PTPRC (Receptor-type tyrosine-protein phosphatase C): listed by NicheNet v1; predicted
- PTPRF (Receptor-type tyrosine-protein phosphatase F): listed by NicheNet v1; predicted
- PTPRZ1 (Receptor-type tyrosine-protein phosphatase zeta): listed by NicheNet v2
- RABEP1 (Rab GTPase-binding effector protein 1): listed by NicheNet v1; predicted
- RABEP2 (Rab GTPase-binding effector protein 2): listed by NicheNet v1; predicted
- RET (Proto-oncogene tyrosine-protein kinase receptor Ret): listed by NicheNet v1; predicted
- RTN4 (Reticulon-4): listed by NicheNet v1; predicted
- Sunitinib: listed by MetaLinksDB; metabolite binding; score 872; metabolite inhibition
- TIE1 (Tyrosine-protein kinase receptor Tie-1): listed by ICELLNET v2; PMID 32822567
- TXLNA (Alpha-taxilin): listed by NicheNet v1; predicted
- YARS: listed by NicheNet v1; predicted